Pathway figure: Functional analyses of differentially expressed predicted targets of significantly altered microRNAs
Paper: Integrated microRNA and mRNA expression profiling in a rat colon carcinogenesis model: effect of a chemo-protective diet. Manasvi S. Shah, et al. Physiol Genomics. 2011 May;43(10):640-654. PMC3110886, F4
Candidate Homo sapiens genes, from OCR of the figure and alias matching: CP, RPS24, RHOA, MIR27B, MIR18A, MIR93, MIR9-3, MIR21, MADD, MIR19A

Caption: Functional analyses of differentially expressed predicted targets of significantly altered microRNAs. A: microRNAs miR-18a, miR-19b, miR-27b, and miR-93 were downregulated in CA vs. FA treatments (expression of CA divided by expression in FA). B: microRNAs- miR-16, miR-21, miR-26b, and miR-27b were downregulated in the CCA vs. FPA (expression of CCA divided by expression in FPA treatments). Their differentially expressed predicted targets (by mirWalk) are also shown. Signaling networks identified by IPA software are based on significant fold changes of the differentially expressed microRNAs. The intensity of the node (gene/microRNA) color indicates the degree of upregulation (red) or downregulation (green). Nodes are displayed using various shapes that represent the functional class of the gene product. Nodes without any color were not present in the input dataset but were present as a part of the network. Solid lines between genes/microRNAs represent a direct interaction based on experimental proven associations. Dashed line represent predicted interactions (indirect interactions) based on experimental evidence. Fx, functions and diseases; CP, canonical pathway. Symbols describing cell functions are shown in A.
